Mir194-1 (MGI:MGI:2676858)
GO-CAM causal activity model. Organism: Mus musculus.

Annotated activities:
- Mir194-1 acts causally upstream of or within cellular response to amino acid stimulus (occurs in liver) [PMID 20548288]
- Mir194-1 acts causally upstream of or within cellular response to lipopolysaccharide [PMID 18762567]
- Mir194-1 acts causally upstream of or within response to bacterium [PMID 24205035]
Other statements:
- Mir194-1 (part of RISC complex) [PMID 23185045]